A compound

[Properties]
  Formula: C17H12O2
  Exact mass: 248.0837
  Mol weight: 248.27

[Reactions]
  1-Methoxypyrene + Oxygen <=> this compound + H2O (R09178, EC 1.14.-.-)
  this compound <=> 1-Hydroxy-6-methoxypyrene (R09179)

[Pathways]
  Polycyclic aromatic hydrocarbon degradation (map00624)
  Microbial metabolism in diverse environments (map01120)

The compound described above: 1-Methoxypyrene-6,7-oxide
KEGG compound C18262

[Cross-references]
  PubChem: 103061444
  ChEBI: 81613
